CD300LB (Homo sapiens): relations recorded in Comparative Toxicogenomics Database

CD300LB is affected by 4-\{[(5,5,8,8-tetramethyl-5,6,7,8-tetrahydronaphthalen-2-yl)carbonyl]amino\}benzoic acid [PMID 16982809]; N(alpha)-methyl-L-tryptophan [PMID 31054353]; Rosiglitazone [PMID 16982809]; S-(1,2-dichlorovinyl)-L-cysteine [PMID 35811015]; all-trans-retinoic acid [PMID 33167477]; benzo[a]pyrene [PMID 27901495]; lipopolysaccharide [PMID 25890327, 26582142, 35811015].